homer1b (ZFIN:ZDB-GENE-040801-44)
Organism: Danio rerio
Type: Gene Ontology causal activity model

Annotated activities:
- homer1b acts causally upstream of or within intracellular calcium ion homeostasis [genetic interaction: PMID 23936160]
- homer1b acts causally upstream of or within muscle structure development [mutant phenotype: PMID 23936160]